# pknE

Organism: Mycobacterium tuberculosis
Source: iPTMnet
Note: the organism is that of the substrates

Substrates (phosphorylation sites) (1):
- pknE (serine/threonine-protein kinase PknE): S7 (UniProt); T11 (UniProt); T170 (UniProt); T175 (UniProt); T178 (UniProt); T50 (UniProt); T59 (UniProt); PMID 15967413
